Target: MYO16
Organism: Homo sapiens
Identifier: Q9Y6X6
Protein name: Unconventional myosin-XVI

Regulation collected from pathway and interaction resources:
Binding partners, no direction known: NRXN1 [HPRD, SPIKE; PMID 12421765]; NRXN1 [HPRD, SPIKE; PMID 12421765]

Intercellular roles and location: intracellular